Lipid IV(A) biosynthesis in Polaromonas sp. (strain JS666 / ATCC BAA-500)

Class: Glycolipid biosynthesis

Sub-pathway: lipid IV(A) from (3R)-3-hydroxytetradecanoyl-[acyl-carrier-protein] and UDP-N-acetyl-alpha-D-glucosamine
Step 2 of 6: UDP-3-O-acyl-N-acetylglucosamine deacetylase, gene lpxC (Bpro_1081), UniProt Q12EK9, EC 3.5.1.108
  a UDP-3-O-[(3R)-3-hydroxyacyl]-N-acetyl-alpha-D-glucosamine + H2O = a UDP-3-O-[(3R)-3-hydroxyacyl]-alpha-D-glucosamine + acetate [RHEA:67816]
  Cofactors: Zn(2+)
  Evidence for the pathway: by sequence model
Step 6 of 6: Tetraacyldisaccharide 4'-kinase, gene lpxK (Bpro_2949), UniProt Q129C9, EC 2.7.1.130
  a lipid A disaccharide + ATP = a lipid IVA + ADP + H(+) [RHEA:67840]
  Function: Transfers the gamma-phosphate of ATP to the 4'-position of a tetraacyldisaccharide 1-phosphate intermediate (termed DS-1-P) to form tetraacyldisaccharide 1,4'-bis-phosphate (lipid IVA).
  Evidence for the pathway: by sequence model
